One subsystem of iRM23NL: Genome-scale metabolic model of Rothia mucilaginosa DSM20746 (BioModels MODEL2310240001), a genome-scale metabolic model of Rothia mucilaginosa ATCC 25296: 2 reactions and 1 gene.

reaction | equation | compartment | EC | gene rule | PMID
Glycerol-3-phosphate cytidylyltransferase | CTP + Glycerol 3-phosphate + H+ → CDPglycerol + Diphosphate | cytosol | 2.7.7.39 | ROTMU0001_RS06855 | -
Glycerol-3-phosphate dehydrogenase (FAD) | Flavin adenine dinucleotide oxidized + Glycerol 3-phosphate ⇌ Dihydroxyacetone phosphate + Flavin adenine dinucleotide reduced | cytosol | 1.1.5.3, 1.1.99.5 | - | -

Subsystem: Glycerophospholipid metabolism